Pathway figure: SIRT1-dependent Regulation of Chromatin and Transcription: Linking NAD+ Metabolism and Signaling to the Control of Cellular Functions
Paper: SIRT1-dependent Regulation of Chromatin and Transcription: Linking NAD+ Metabolism and Signaling to the Control of Cellular Functions. Tong Zhang, et al. Biochim Biophys Acta. ;1804(8):1666-1675. PMC2886162, Fig. 5
Automatic matches of the figure's words to Homo sapiens gene names (unchecked): NAMPT, NMNAT1, ENAM, SIRT1, TF

Caption: SIRT1 is recruited to target gene promoters and regulates the acetylation state of histones, transcription factors, and other chromatin-associated proteins in an NAD+-dependent manner. Nicotinamide (NAM), a byproduct of SIRT1-catalyzed deacetylation reactions, is a potent inhibitor of SIRT1 activity. NAMPT and NMNAT-1 constitute a nuclear NAD+ recycling pathway that utilizes NAM for NAD+ biosynthesis. NAM removal and NAD+ production by NAMPT and NMNAT-1 stimulate SIRT1 activity in the nucleus. In addition, NMNAT-1 interacts with SIRT1 and is recruited to SIRT1 target gene promoters. SIRT1-dependent recruitment of NMNAT-1 to chromatin may produce NAD+ for direct shuttling to SIRT1 to support its activity. TF, transcription factor. Ac, acetyl group.
